Reaction: D-Galactose (MNXM1364488) + D-galactosyl-N-acylsphingosine (MNXM162408) = Digalactosylceramide (MNXM732115) + H2O (WATER)
Not balanced or not checked.

The same reaction in each source database:
- BiGG: D-Galactose + D-galactosyl-N-acylsphingosine = H2O H2O + Digalactosylceramide

Names: Galactosidase, alpha

Source identifiers: BiGG GLAl_cho
MetaNetX MNXR100151
